Mechanisms connecting PTEN with longevity
PTEN, Longevity and Age-Related Diseases. Izak S. Tait, et al. Biomedicines. 2013 Dec;1(1):17-48. PMC5423463, F1

Mechanisms connecting PTEN with longevity. The major functions of PTEN can be seen here: Through down-regulation of the PI3K/AKT pathway (and thus S6K), there is a reduction in cellular transformation, insulin signaling and BAT activation resulting in cancer protection, metabolic protection and reduced telomere shortening. By up-regulating p53, DNA damage is reduced as well as telomere shortening. The result of these is an increased longevity.
